# UPK3A
Organism: Homo sapiens
Identifier: O75631
Protein name: Uroplakin-3a

Regulation collected from pathway and interaction resources:
- Signalling regulators without a cited paper, each activates UPK3A: PAK1 [Wang]

Intercellular roles and location: cell surface, intracellular, plasma membrane, transmembrane, transmembrane predicted